Pathway figure: Helicobacter pylori Lipopolysaccharide Is Synthesized via a Novel Pathway with an Evolutionary Connection to Protein N-Glycosylation
Paper: Helicobacter pylori Lipopolysaccharide Is Synthesized via a Novel Pathway with an Evolutionary Connection to Protein N-Glycosylation. Isabelle Hug, et al. PLoS Pathog. 2010 Mar;6(3):e1000819. PMC2841628, F8

Caption: The figure shows a simplified illustration of the H. pylori LPS biosynthesis pathway. The H. pylori O chains are assembled in the cytoplasm onto a polyisoprenoid membrane anchor. The O antigen synthesis is initiated by the UDP-GlcNAc: undecaprenyl-phosphate GlcNAc-1-phosphate transferase WecA. Processive glycosyltransferases alternately add Gal and GlcNAc residues, producing the linear O chain backbone. Fucosyltransferases then attach Fucose residues on selected locations of the O antigen backbone, generating Lewis antigens. The flippase Wzk transfers the O polysaccharide to the periplasm, where it is attached onto the lipid A-core by the action of the O antigen ligase WaaL. The LPS molecule can then be transported to the outer leaflet of the H. pylori outer membrane.
